Nitrate reduction (denitrification) in Rhizobium meliloti (strain 1021) (Ensifer meliloti) (Sinorhizobium meliloti)

Class: Nitrogen metabolism

Sub-pathway: dinitrogen from nitrate
Step 2 of 4: Copper-containing nitrite reductase, gene nirK (RA0681), UniProt Q92Z29, EC 1.7.2.1
  nitric oxide + Fe(III)-[cytochrome c] + H2O = Fe(II)-[cytochrome c] + nitrite + 2 H(+) [RHEA:15233]
  Cofactors: Cu(2+), Cu(+), FAD
  Location: Periplasm
Step 4 of 4: Nitrous-oxide reductase, gene nosZ (RA0643), UniProt Q59746, EC 1.7.2.4
  N2 + 2 Fe(III)-[cytochrome c] + H2O = nitrous oxide + 2 Fe(II)-[cytochrome c] + 2 H(+) [RHEA:43108]
  Cofactors: binuclear copper center (CuA), [4Cu-S] cluster, Ca(2+)
  Location: Periplasm
  Function: Nitrous-oxide reductase is part of a bacterial respiratory system which is activated under anaerobic conditions in the presence of nitrate or nitrous oxide.
